Reaction: water (CHEBI:15377) + DNA 8-oxoguanine (CHEBI:137052) => DNA with 3-terminal trans-a,b-unsaturated sugar (CHEBI:137051) + DNA 5'-phosphate (CHEBI:4294) + hydron (CHEBI:15378) + 7,8-dihydro-8-oxoguanine (CHEBI:52617)

Mechanism proposal 1 (rating 3 of 3): Lys120 forms a Schiff base with the DNA substrate, eliminating the oxoguanine product. The enzyme-substrate intermediate is then broken down by water (activated by Asp138).
Step 1. 
References: (PMID:7806489); (PMID:11695910); (PMID:10467137); (PMID:1411536); (PMID:12840008)

Catalytic residues:
- Lys120 (Lys120 in PDB 2abk chain A, CATH 1.10.340.30): covalent catalysis
- Asp138 (Asp138 in PDB 2abk chain A, CATH 1.10.1670.10): proton shuttle (general acid/base)

The enzyme is 8-oxoguanine DNA-glycosylase (Nth/MutY family) (EC 4.2.99.18), M-CSA entry 888. Reference protein: nth (P0AB83) of Escherichia coli (strain K12).
The spectrum of DNA damage caused by reactive oxygen species includes a wide variety of modifications of purine and pyrimidine bases. Among these modified bases, 7,8-dihydro-8-oxoguanine (8-oxoG) is an important mutagenic lesion. Base excision repair is a critical mechanism for preventing mutations by removing the oxidative lesion from the DNA. Escherichia coli Nth protein (endonuclease III) has an 8-oxoG DNA glycosylase/AP lyase activity which removes 8-oxoG preferentially from 8-oxoG/G mispairs. Homo sapiens hNTH1 protein, a homologue of Escherichia coli Nth protein, has similar DNA glycosylase/AP lyase activity that removes 8-oxoG from 8-oxoG/G mispairs [PMID:11328882].
